AVE 7688
Rattus norvegicus, Comparative Toxicogenomics Database, MeSH C479877

Effects on cell and tissue processes:
- AVE 7688 promotes the reaction [Acetylcholine inhibits the reaction [Norepinephrine results in increased vasoconstriction]], in Aorta (PMID 17139187)
- AVE 7688 promotes the reaction [Nitroprusside inhibits the reaction [Norepinephrine results in increased vasoconstriction]], in Aorta (PMID 17139187)
- AVE 7688 results in increased vasodilation, in Aorta (PMID 17139187)
